MAP4K1: innate immunity interactions
Curated in InnateDB. Organism: Homo sapiens.

- MAP4K1 physically interacts with MAP3K7 (physical interaction). anti tag coimmunoprecipitation, kidney cell line, PMID 10224067
- MAP4K1 physically interacts with Map3k1 (physical interaction). anti tag coimmunoprecipitation, kidney cell line, PMID 8824585
- PLCG1 interacts with MAP4K1 (physical association). pull down, epithelial cell, embryonic kidney cell line, PMID 17474147; anti tag coimmunoprecipitation, epithelial cell, embryonic kidney cell line, PMID 17474147; coimmunoprecipitation, T cell, T-cell lymphoma cell, PMID 17474147; peptide array, PMID 17474147
- Phosphorylation of MAP3K1 by MAP4K1 (phosphorylation; MAP4K1 as enzyme, MAP3K1 as enzyme target). protein kinase assay, B cell, Burkitt lymphoma cell line, PMID 8824585